Trim6 (MGI:MGI:2137352)
Organism: Mus musculus
Type: Gene Ontology causal activity model

Annotated activities:
- Trim6 has protein binding; input Trim6 [physical interaction: PMID 11331580]
Other statements:
- Trim6 (located in cytoplasm) [direct assay: PMID 11331580]